NOX3 (Homo sapiens): relations recorded in Comparative Toxicogenomics Database
This database curates links between chemicals and genes. Its gene-to-gene pairs are inferred by rule, often only because both genes are linked to the same chemical, so the cited papers may not show a direct effect.

NOX3 is affected by CGP 52608 [PMID 28238834]; aflatoxin B1 [PMID 30157460]; all-trans-retinoic acid [PMID 23724009]; benzo[a]pyrene [PMID 27901495]; chromium(6+) [PMID 21742780]; ethylparaben [PMID 37690743]; perfluorononanoic acid [PMID 25812627]; perfluorooctane-1-sulfonic acid [PMID 25812627]; perfluorooctanoic acid [PMID 25812627]; progesterone [PMID 18070364]; silicon dioxide [PMID 25895662].
NOX3 is in a complex with RORA.